Probable UTP--glucose-1-phosphate uridylyltransferase (YHL012W, UniProt P38709); also called UDP-glucose pyrophosphorylase, UDPGP, UGPase

Organism: Saccharomyces cerevisiae S288C
EC: 2.7.7.9
General function: Involved in nucleotidyltransferase activity
Specific function: Plays a central role as a glucosyl donor in cellular metabolic pathways

Metabolites:
Uridine diphosphate glucose; Pyrophosphate; Glucose 1-phosphate; Uridine triphosphate; UDP-D-glucose; alpha-D-glucose 1-phosphate

Gene Ontology:
Function: transferase activity, transferring phosphorus-containing groups; nucleotidyltransferase activity; catalytic activity; transferase activity
Process: metabolic process

References:
PMID 8091229